EC 1.14.12.26: chlorobenzene dioxygenase

Class: Oxidoreductases (EC 1.-.-.-) > Acting on paired donors, with incorporation or reduction of molecular oxygen. The oxygen incorporated need not be derived from O2 (EC 1.14.-.-) > With NADH or NADPH as one donor, and incorporation of two atoms of oxygen into one donor (EC 1.14.12.-)
Reaction catalysed:
- chlorobenzene + NADH + O2 + H(+) = (1R,2R)-3-chlorocyclohexa-3,5-diene-1,2-diol + NAD(+)
Rhea reactions: chlorobenzene + NADH + O2 + H(+) = (1R,2R)-3-chlorocyclohexa-3,5-diene-1,2-diol + NAD(+) (RHEA:57512)
Comments:
- This bacterial enzyme is a class IIB dioxygenase, comprising three components - a heterodimeric terminal dioxygenase, a ferredoxin protein, and a ferredoxin reductase.
- The enzyme acts on a range of aromatic compounds, including mono-, di-, tri-, and tetra-chlorinated benzenes and toluenes.
Cofactors recorded on its proteins: [2Fe-2S] cluster (1), Fe cation (1)
Pathways recorded on its proteins:
- Aromatic compound metabolism (2)

Swiss-Prot proteins (2 in 1 organisms):
- Cupriavidus sp. (strain PS12): tecA1 (O24676), tecA2 (O24677)
